Relations of Homo sapiens NUAK2 in Comparative Toxicogenomics Database, through Pathway Commons
Pathway Commons computed the links between genes from records about chemicals. Many just mean that two genes share a chemical or a treatment in the cited papers.

NUAK2 is affected by 2-palmitoylglycerol [PMID 37199045]; Arsenic [PMID 18414638, 25304211]; Arsenic Trioxide [PMID 20458559]; CGP 52608 [PMID 28238834]; N(alpha)-methyl-L-tryptophan [PMID 31054353]; S-(1,2-dichlorovinyl)-L-cysteine [PMID 35811015]; Salinomycin [PMID 19682730]; Silver [PMID 26014281, 28959546]; aflatoxin B1 [PMID 21641981, 27153756]; aristolochic acid A [PMID 33212167]; benzo[a]pyrene [PMID 32234424, 34015484]; bisphenol A [PMID 25594700, 29275510, 32145629]; caffeine [PMID 35688186]; carbamazepine [PMID 25979313]; cisplatin [PMID 27392435]; copper(II) sulfate [PMID 19549813]; crocidolite asbestos [PMID 18687144]; cyclosporin A [PMID 25562108, 27989131]; folic acid [PMID 24657277]; formaldehyde [PMID 20655997]; leflunomide [PMID 28988120]; lipopolysaccharide [PMID 35811015]; methotrexate [PMID 24449571, 24657277]; panobinostat [PMID 26272509]; paracetamol [PMID 26690555].
NUAK2 is affected by perfluorooctane-1-sulfonic acid [PMID 27153767]; potassium chromate [PMID 22714537]; quercitrin [PMID 25193878]; silicon dioxide [PMID 23806026, 34973136]; sodium arsenite [PMID 34032870]; sunitinib [PMID 31533062]; temozolomide [PMID 31758290]; titanium dioxide [PMID 34973136]; trichostatin A [PMID 26272509]; troglitazone [PMID 19140230]; valproic acid [PMID 25979313, 26272509, 29154799].
NUAK2 is in a complex with RORA.